Organism: Rattus norvegicus

Receptors in cell-cell communication lists:
- Lepr (Leptin receptor): listed by ConnectomeDB2025; inferred from the human pair; PMID 37002197, 9463481
- Lrp2 (Low-density lipoprotein receptor-related protein 2): listed by ConnectomeDB2025; PMID 15131016

Ligand: Lep
Protein name: Leptin